FHIP1A (Homo sapiens): relations recorded in Comparative Toxicogenomics Database
This database curates links between chemicals and genes. Its gene-to-gene pairs are inferred by rule, often only because both genes are linked to the same chemical, so the cited papers may not show a direct effect.

FHIP1A has its state changed by AQP7 [PMID 11972053, 32406909]; AQP9 [PMID 11972053, 19341753, 32406909]; AS3MT [PMID 28537708, 32406909]; CTSL [PMID 23968587, 32406909]; GSTO1 [PMID 16930657, 32406909]; PNP [PMID 12928150, 19248796, 32406909]; SLCO1B1 [PMID 16479312, 32406909].
FHIP1A is affected by 2,3,7,8-tetrachlorodibenzodioxine [PMID 22574217]; Aflatoxin B2 alpha [PMID 30157460]; Arsenic [PMID 25304211]; BKM120 [PMID 36139627]; aristolochic acid A [PMID 33212167]; arsenite(3-) [PMID 32406909]; benzo[a]pyrene [PMID 27901495]; bisphenol A [PMID 31601247]; butanal [PMID 26079696]; chromium(6+) [PMID 30690063]; cisplatin [PMID 27392435]; dicrotophos [PMID 28302478]; dioxygen [PMID 24403227, 26516004]; doxorubicin [PMID 29803840]; nickel atom [PMID 25583101]; potassium chromate [PMID 22714537]; sotorasib [PMID 36139627]; sunitinib [PMID 31533062]; testosterone [PMID 33359661]; trametinib [PMID 36139627]; urethane [PMID 28818685]; valproic acid [PMID 25979313].
FHIP1A is in a complex with G3BP1.